Organism: Arabidopsis thaliana
Source: AraCyc PMN 17

Reactions in order:
1. geranylgeranyl pyrophosphate + NADPH + H+ => dihydrogeranylgeranyl pyrophosphate + NADP+ (EC 1.3.1)
   enzyme: geranylgeranyl reductase, encoded by AT1G74470; evidence: PMID 9492312. Note: A cDNA containing the Arabidopsis thaliana At1g74470 gene was expressed in E. coli and shown to encode for a multifunctional enzyme with geranylgeranyl reductase activity. This enzyme catalyzes the reduction of prenylated geranylgeranyl-chlorophyll a to phytyl-chlorophyll a (chlorophyll a) involved specifically in chlorophyll a biosynthesis (from chlorophyllide a₂) II, as well as free geranylgeranyl pyrophosphate to phytyl pyrophosphate, a compound which is evenly distributed to the different subplastidial pathways of prenyllipids (3,8-divinyl-chlorophyllide a biosynthesis (from uroporphyrinogen-III) I (aerobic, light-dependent),phylloquinol biosynthesis,vitamin E biosynthesis (tocopherols)). The enzyme requires reducing agents for activity [PMID 9492312]. It has been postulated that, due to its weak hydrophobicity, this enzyme might easily partition between the thylakoid and the plastid envelope membranes and can thus be recruited for either the chlorophyll or the prenylquinone pathways.
2. dihydrogeranylgeranyl pyrophosphate + NADPH + H+ => tetrahydrogeranylgeranyl pyrophosphate + NADP+ (EC 1.3.1)
   enzyme: geranylgeranyl reductase, encoded by AT1G74470; evidence: PMID 9492312. Note: A cDNA containing the Arabidopsis thaliana At1g74470 gene was expressed in E. coli and shown to encode for a multifunctional enzyme with geranylgeranyl reductase activity. This enzyme catalyzes the reduction of prenylated geranylgeranyl-chlorophyll a to phytyl-chlorophyll a (chlorophyll a) involved specifically in chlorophyll a biosynthesis (from chlorophyllide a₂) II, as well as free geranylgeranyl pyrophosphate to phytyl pyrophosphate, a compound which is evenly distributed to the different subplastidial pathways of prenyllipids (3,8-divinyl-chlorophyllide a biosynthesis (from uroporphyrinogen-III) I (aerobic, light-dependent),phylloquinol biosynthesis,vitamin E biosynthesis (tocopherols)). The enzyme requires reducing agents for activity [PMID 9492312]. It has been postulated that, due to its weak hydrophobicity, this enzyme might easily partition between the thylakoid and the plastid envelope membranes and can thus be recruited for either the chlorophyll or the prenylquinone pathways.
3. tetrahydrogeranylgeranyl pyrophosphate + NADPH + H+ => phytyl pyrophosphate + NADP+ (EC 1.3.1)
   enzyme: geranylgeranyl reductase, encoded by AT1G74470; evidence: PMID 9492312. Note: A cDNA containing the Arabidopsis thaliana At1g74470 gene was expressed in E. coli and shown to encode for a multifunctional enzyme with geranylgeranyl reductase activity. This enzyme catalyzes the reduction of prenylated geranylgeranyl-chlorophyll a to phytyl-chlorophyll a (chlorophyll a) involved specifically in chlorophyll a biosynthesis (from chlorophyllide a₂) II, as well as free geranylgeranyl pyrophosphate to phytyl pyrophosphate, a compound which is evenly distributed to the different subplastidial pathways of prenyllipids (3,8-divinyl-chlorophyllide a biosynthesis (from uroporphyrinogen-III) I (aerobic, light-dependent),phylloquinol biosynthesis,vitamin E biosynthesis (tocopherols)). The enzyme requires reducing agents for activity [PMID 9492312]. It has been postulated that, due to its weak hydrophobicity, this enzyme might easily partition between the thylakoid and the plastid envelope membranes and can thus be recruited for either the chlorophyll or the prenylquinone pathways.

Genes (1): AT1G74470

This is the pathway phytyl pyrophosphate biosynthesis

Identifier: PWY-5063
Pathway class: Phytyl Diphosphate Biosynthesis
Linked pathways: phytyl pyrophosphate -> chlorophyll a biosynthesis (from chlorophyllide a₂) I -> vitamin E biosynthesis (tocopherols) -> phylloquinol biosynthesis
References: PMID 9492312, 7408876, 7447462, 7274213

Summary:
Supporting evidence for this pathway in Arabidopsis thaliana col: This pathway is on the list of Common Viridiplantae Pathways (CVP) generated for the COMET project, which includes pathways that are thought to be present in all or most Viridiplantae species including algae. All UPP pathways are automatically imported into databases regardless of Pathologic predictions. Summary from MetaCyc: General Background The phytyl chain is an essential component in the structure of diverse prenyllipids such as chlorophylls, tocopherols and phylloquinone [PMID 9492312]. The phytyl chain allows for the insertion of those compounds into the hydrophobic core of membranes such as the plastid membrane of chloroplasts and etioplasts. To date, two pathways of prenylation have been described: a) The first pathway concerns the prenylation of chlorophyllide a with geranylgeranyl pyrophosphate (GGPP) to form geranylgeranyl chlorophyll a, which is subsequently converted through several successive steps of reduction to form chlorophyll a (see chlorophyll a biosynthesis (from chlorophyllide a₂) II). b) In the second pathway (this pathway) free geranylgeranyl pyrophosphate is converted to phytyl pyrophosphate, which is then prenylated to chlorophyllide a to form chlorophyll a. The former route was detected in plant etioplasts [PMID 7408876], whilst the second was reported in chloroplasts, where the biosynthesis of tocopherol [PMID 7447462] and phylloquinone [PMID 7274213] also utilizes preformed phytyl pyrophosphate. Enzyme Information: In Arabidopsis thaliana a multifunctional enzyme was shown to be able to catalyze the multiple reduction steps in both routes: geranylgeranyl pyrophosphate to phytyl pyrophosphate as well as geranylgeranyl chlorophyll a to chlorophyll a [PMID 9492312].
